Caption: ncRNAs regulation of DSB repair. (A) diRNA-mediated DSB repair. DSBs induce RNAi-dependent diRNA production, which once loaded onto Ago (orange oval) target Ago recruitment to DSBs (pathways 2 and 3) or other sites around the genome (pathway 1). In 1, diRNAs recruit Ago to sites (other than the DSB) around the genome (for example rDNA in N. crassa), potentially regulating their transcription in a manner that favors DSB repair. In 2, diRNAs recruit Ago and DNA polymerases (blue oval) to the DSB to catalyze a synthesis-dependent repair process. In 3, diRNA-programmed Ago complexes recruit repair proteins to the DSB. (B) lncRNA-mediated DSB repair. RNA molecules (blue line) complementary to the DSB may serve as a bridge (left) or template (right) for repairing DSBs. RNase H1/H,2 inhibit this repair mechanism by removing RNA:DNA hybrids. On the other hand, Rad52 (blue oval), which promotes RNA:DNA hybrid formation in vitro, is proposed to stimulate DSB repair by annealing the RNA to the DSB. RNA:DNA hybrids are thought to promote the precise re-ligation of a DSB (left) or reverse transcriptase-dependent synthesis and re-ligation (right) at the DSB. These depicted mechanisms may operate in non-dividing mammalian cells ().
Paper: Nuclear noncoding RNAs and genome stability. Jasbeer S. Khanduja, et al. Mol Cell. ;63(1):7-20. PMC5136474, F4
Pathway figure: ncRNAs regulation of DSB repair
